Synergistic Activation of Immunogenic Cell Death and the cGAS–STING Pathway by Engineered Zinc/Manganese‐Based Metal–Organic Framework Nanoplatforms for Colon Cancer Immunotherapy
Synergistic Activation of Immunogenic Cell Death and the cGAS–STING Pathway by Engineered Zinc/Manganese‐Based Metal–Organic Framework Nanoplatforms for Colon Cancer Immunotherapy. Bingzi Zhu, et al. Adv Sci (Weinh). 2026 Apr;13(19). PMC13045217, F1

Schematic illustration of AMP@Zn/Mn‐MOF for synergistic activation of the cGAS‐STING pathway and ICD

Possible Homo sapiens genes, matched automatically to the figure's text: IRF3, TBK1, CGAS
Possible Mus musculus genes, matched automatically to the figure's text: mn, Irf3, Tbk1, Cgas
